Eicosapentaenoic Acid
organism not stated, Comparative Toxicogenomics Database, MeSH D015118

Interactions in context:
- Eicosapentaenoic Acid binds to and results in increased activity of PPARA protein (PMID 10753628)
- Eicosapentaenoic Acid binds to and results in increased activity of PPARD protein (PMID 10753628)
- Eicosapentaenoic Acid binds to and results in increased activity of PPARG protein (PMID 10753628)
